SBML model, repository LucaSforza/sbml2sim: Cooperation of Prefoldin and TriC/CCT  in actin and tubulin folding

Organism: Homo sapiens
Publication: PMID 9630229
Annotated as: Reactome R-HSA-389958

In the case of actin and tubulin folding, and perhaps other substrates, the emerging polypeptide chain is transferred from the ribosome to TRiC via Prefoldin (Vainberg et al., 1998).

Compartments: cytosol GO:0005829

Species
- CCT/TRiC:ATP:actin [cytosol]: symbol species_390499; Reactome R-HSA-390499; UniProt Q92526 CCT6B; UniProt Q99832 CCT7; UniProt P49368 CCT3; UniProt P48643 CCT5; UniProt P50991 CCT4; UniProt P17987 TCP1; UniProt P78371 CCT2. Derived from a Reactome Complex. Here is Reactomes nested structure for this complex: (Q92526, Q99832, P49368, P48643, P50991, P17987, P78371, P40227, P50990, 8x30616, P60709). Reactome uses a nested structure for complexes, which cannot be fully represented in SBML Level 3 Version 1 core
- CCT/TRiC:ADP [cytosol]: symbol species_390455; Reactome R-HSA-390455; UniProt Q92526 CCT6B; UniProt Q99832 CCT7; CHEBI:456216; UniProt P49368 CCT3; UniProt P48643 CCT5; UniProt P50991 CCT4; UniProt P17987 TCP1. Derived from a Reactome Complex. Here is Reactomes nested structure for this complex: (Q92526, Q99832, 8x456216, P49368, P48643, P50991, P17987, P78371, P40227, P50990). Reactome uses a nested structure for complexes, which cannot be fully represented in SBML Level 3 Version 1 core
- CCT/TRiC:ADP:non-native tubulin [cytosol]: symbol species_390501; Reactome R-HSA-390501; UniProt Q9BVA1 TUBB2B; UniProt Q9H4B7 TUBB1; UniProt P78371 CCT2; UniProt P0DPH8 TUBA3D; UniProt Q13509 TUBB3; UniProt Q9H853 TUBA4B; CHEBI:456216. Derived from a Reactome Complex. Here is Reactomes nested structure for this complex: (Q9BVA1, Q9H4B7, P78371, P0DPH8, Q13509, Q9H853, 8x456216, P48643, P68366, P40227, Q6PEY2, P68363, Q13885, P17987, Q9BUF5, Q92526, Q99832, Q9BQE3, P0DPH7, P49368, P50991, P68371, P50990, Q9NY65, P04350, Q71U36, A6NHL2). Reactome uses a nested structure for complexes, which cannot be fully represented in SBML Level 3 Version 1 core
- CCT/TRiC:ADP:actin [cytosol]: symbol species_390476; Reactome R-HSA-390476; UniProt Q92526 CCT6B; UniProt Q99832 CCT7; CHEBI:456216; UniProt P49368 CCT3; UniProt P48643 CCT5; UniProt P50991 CCT4; UniProt P17987 TCP1. Derived from a Reactome Complex. Here is Reactomes nested structure for this complex: (Q92526, Q99832, 8x456216, P49368, P48643, P50991, P17987, P78371, P40227, P50990, P60709). Reactome uses a nested structure for complexes, which cannot be fully represented in SBML Level 3 Version 1 core
- ACTB [cytosol]: symbol species_201861; UniProt P60709 ACTB; Reactome R-HSA-201861; Reactome R-MMU-2263470; Reactome R-RNO-201861; Reactome R-CFA-201861; Reactome R-BTA-201861; Reactome R-SSC-201861; Reactome R-DRE-201861. Derived from a Reactome EntityWithAccessionedSequence. This is a protein
- Pi [cytosol]: symbol species_29372; CHEBI:43474; Reactome R-ALL-29372. Derived from a Reactome SimpleEntity. This is a small compound
- CCT/TRiC:ATP:unfolded tubulin complex [cytosol]: symbol species_390446; Reactome R-HSA-390446; UniProt Q9BVA1 TUBB2B; UniProt Q9H4B7 TUBB1; UniProt P78371 CCT2; CHEBI:30616; UniProt P0DPH8 TUBA3D; UniProt Q13509 TUBB3; UniProt Q9H853 TUBA4B. Derived from a Reactome Complex. Here is Reactomes nested structure for this complex: (Q9BVA1, Q9H4B7, P78371, 8x30616, P0DPH8, Q13509, Q9H853, P48643, P40227, P68366, Q6PEY2, P68363, Q13885, P17987, Q9BUF5, Q92526, Q99832, Q9BQE3, P0DPH7, P49368, P50991, P68371, P50990, Q9NY65, P04350, Q71U36, A6NHL2). Reactome uses a nested structure for complexes, which cannot be fully represented in SBML Level 3 Version 1 core
- ADP [cytosol]: symbol species_29370; CHEBI:456216; Reactome R-ALL-29370. Derived from a Reactome SimpleEntity. This is a small compound
- tubulin-GTP folding intermediate [cytosol]: symbol species_390457; Reactome R-HSA-390457; UniProt P68363 TUBA1B; UniProt Q9BVA1 TUBB2B; UniProt Q13885 TUBB2A; UniProt Q9H4B7 TUBB1; UniProt Q9BUF5 TUBB6; UniProt P0DPH8 TUBA3D; UniProt Q9H853 TUBA4B. Derived from a Reactome Complex. Here is Reactomes nested structure for this complex: (P68363, Q9BVA1, Q13885, Q9H4B7, Q9BUF5, P0DPH8, Q9H853, Q13509, 37565, Q9BQE3, P0DPH7, P68371, P68366, Q9NY65, Q71U36, P04350, Q6PEY2, A6NHL2). Reactome uses a nested structure for complexes, which cannot be fully represented in SBML Level 3 Version 1 core
- Prefoldin-associated actin/tubulin [cytosol]: symbol species_390460; Reactome R-HSA-390460; UniProt Q9UHV9 PFDN2; UniProt Q9BVA1 TUBB2B; UniProt Q13885 TUBB2A; UniProt Q9H4B7 TUBB1; UniProt Q99471 PFDN5; UniProt O15212 PFDN6; UniProt Q9BUF5 TUBB6. Derived from a Reactome Complex. Here is Reactomes nested structure for this complex: (Q9UHV9, Q9BVA1, Q13885, Q9H4B7, Q99471, O15212, Q9BUF5, P0DPH8, P60709, O60925, Q13509, Q9BQE3, P0DPH7, P61758, Q9NQP4, P68371, P68366, P04350, Q71U36). Reactome uses a nested structure for complexes, which cannot be fully represented in SBML Level 3 Version 1 core
- ATP [cytosol]: symbol species_113592; CHEBI:30616; Reactome R-ALL-113592. Derived from a Reactome SimpleEntity. This is a small compound
- GTP [cytosol]: symbol species_29438; CHEBI:37565; Reactome R-ALL-29438. Derived from a Reactome SimpleEntity. This is a small compound
- unfolded actin/tubulin [cytosol]: symbol species_390445; Reactome R-HSA-390445; UniProt Q13509 TUBB3; UniProt Q9BQE3 TUBA1C; UniProt P0DPH7 TUBA3C; UniProt Q9BVA1 TUBB2B; UniProt Q13885 TUBB2A; UniProt Q9H4B7 TUBB1; UniProt P68371 TUBB4B. Derived from a Reactome DefinedSet. This is a list of alternative entities, any of which can perform the given function
- actin/tubulin-bound CCT/TRiC:ADP [cytosol]: symbol species_390495; Reactome R-HSA-390495; UniProt Q9BVA1 TUBB2B; UniProt Q13885 TUBB2A; UniProt Q9H4B7 TUBB1; UniProt P17987 TCP1; UniProt P78371 CCT2; UniProt Q9BUF5 TUBB6; UniProt P0DPH8 TUBA3D. Derived from a Reactome Complex. Here is Reactomes nested structure for this complex: (Q9BVA1, Q13885, Q9H4B7, P17987, P78371, Q9BUF5, P0DPH8, P60709, Q13509, Q92526, Q99832, Q9BQE3, P0DPH7, 8x456216, P49368, P48643, P50991, P68371, P68366, P40227, P50990, P04350, Q71U36). Reactome uses a nested structure for complexes, which cannot be fully represented in SBML Level 3 Version 1 core
- Prefoldin [cytosol]: symbol species_390452; Reactome R-HSA-390452; UniProt Q9UHV9 PFDN2; UniProt P61758 VBP1; UniProt Q9NQP4 PFDN4; UniProt Q99471 PFDN5; UniProt O15212 PFDN6; UniProt O60925 PFDN1. Derived from a Reactome Complex. Here is Reactomes nested structure for this complex: (Q9UHV9, P61758, Q9NQP4, Q99471, O15212, O60925). Reactome uses a nested structure for complexes, which cannot be fully represented in SBML Level 3 Version 1 core

Reactions
1. Hydrolysis of ATP and release of folded actin from CCT/TriC: CCT/TRiC:ATP:actin [cytosol] => CCT/TRiC:ADP [cytosol] + ACTB [cytosol] + 8 Pi [cytosol]
   Reactome R-HSA-390453, PMID 1351421, PMID 12732144
   TriC/CCT-mediated beta-actin folding involves rapid ATP-independent formation of a binary complex, followed by a slower ATP-dependent release of the native product (Gao et al., 1992). Group II chaperonins enclose substrate proteins following substrate binding through the formation of a "built- in" lid over the central cavity. Upon ATP binding, lid formation is triggered by the transition state of ATP hydrolysis (Meyer, et al., 2003).
2. ADP is exchanged for ATP in the (ADP:CCT/TriC):tubulin complex: CCT/TRiC:ADP:non-native tubulin [cytosol] + 8 ATP [cytosol] => 8 ADP [cytosol] + CCT/TRiC:ATP:unfolded tubulin complex [cytosol]
   Reactome R-HSA-389961, PMID 9153422, PMID 7909354
   The interaction between CCT and unfolded target proteins is thought to occur when CCT is in its ADP-bound state. ADP is then exchanged for ATP in CCT.
3. Exchange of ADP for ATP in CCT/TriC:actin complex: CCT/TRiC:ADP:actin [cytosol] + 8 ATP [cytosol] => CCT/TRiC:ATP:actin [cytosol] + 8 ADP [cytosol]
   Reactome R-HSA-390459, PMID 9153422, PMID 7909354
   The interaction between CCT and unfolded target proteins is thought to occur when CCT is in its ADP-bound state. ADP is then exchanged for ATP in CCT.
4. unfolded actin/tubulin associates with prefoldin: unfolded actin/tubulin [cytosol] + Prefoldin [cytosol] => Prefoldin-associated actin/tubulin [cytosol]
   Reactome R-HSA-389980, PMID 10209023
   During the synthesis of actin and tubulin, the nascent ribosome-associated chains bind to the heteromeric chaperone protein, prefoldin (PFD) (Hansen et al., 1999).
5. Hydrolysis of ATP and release of tubulin folding intermediate from CCT/TriC: GTP [cytosol] + CCT/TRiC:ATP:unfolded tubulin complex [cytosol] => CCT/TRiC:ADP [cytosol] + tubulin-GTP folding intermediate [cytosol] + 8 Pi [cytosol]
   Reactome R-HSA-389954, PMID 12732144
   Group II chaperonins enclose substrate proteins following substrate binding through the formation of a "built- in" lid over the central cavity. Upon ATP binding, lid formation is triggered by the transition state of ATP hydrolysis (Meyer, et al., 2003). In the case of CCT-mediated tubulin folding, one or more rounds of ATP hydrolysis are likely required before the association of non-exchangeable GTP with chaperonin-bound alpha tubulin.
6. Actin/tubulin:prefoldin complex associates with CCT/TriC: CCT/TRiC:ADP [cytosol] + Prefoldin-associated actin/tubulin [cytosol] => actin/tubulin-bound CCT/TRiC:ADP [cytosol] + Prefoldin [cytosol]
   Reactome R-HSA-389970, PMID 8104191
   Unfolded actins and tubulins compete efficiently for binding to TriC/CCT and their chaperonin binding sites appear to be at least in part overlapping (Melki et al., 1993).